AQP7 (Homo sapiens): relations recorded in Comparative Toxicogenomics Database (part 2 of 3)
This database curates links between chemicals and genes. Its gene-to-gene pairs are inferred by rule, often only because both genes are linked to the same chemical, so the cited papers may not show a direct effect.

AQP7 changes the state of HAUS7 [PMID 11972053, 32406909]; HAX1 [PMID 11972053, 32406909]; HBP1 [PMID 11972053, 32406909]; HBS1L [PMID 11972053, 32406909]; HDAC8 [PMID 11972053, 32406909]; HDDC2 [PMID 11972053, 32406909]; HEATR1 [PMID 11972053, 32406909]; HEATR6 [PMID 11972053, 32406909]; HEBP1 [PMID 11972053, 32406909]; HECTD1 [PMID 11972053, 32406909]; HECTD4 [PMID 11972053, 32406909]; HELB [PMID 11972053, 32406909]; HELZ [PMID 11972053, 32406909]; HELZ2 [PMID 11972053, 32406909]; HERC1 [PMID 11972053, 32406909]; HERC2 [PMID 11972053, 32406909]; HERC5 [PMID 11972053, 32406909]; HES1 [PMID 11972053, 32406909]; HIF1A [PMID 11972053, 32406909]; HIGD2A [PMID 11972053, 32406909]; HIKESHI [PMID 11972053, 32406909]; HINT1 [PMID 11972053, 32406909]; HIP1 [PMID 11972053, 32406909]; HIPK1 [PMID 11972053, 32406909]; HIPK2 [PMID 11972053, 32406909].
AQP7 changes the state of HIPK3 [PMID 11972053, 32406909]; HIVEP1 [PMID 11972053, 32406909]; HIVEP2 [PMID 11972053, 32406909]; HK1 [PMID 11972053, 32406909]; HK2 [PMID 11972053, 32406909]; HLTF [PMID 11972053, 32406909]; HMBOX1 [PMID 11972053, 32406909]; HMGB1 [PMID 11972053, 32406909]; HMGB2 [PMID 11972053, 32406909]; HMGB3 [PMID 11972053, 32406909]; HMGN2 [PMID 11972053, 32406909]; HMGN3 [PMID 11972053, 32406909]; HMMR [PMID 11972053, 32406909]; HMOX1 [PMID 11972053, 18550526, 32406909]; HNRNPC [PMID 11972053, 32406909]; HNRNPDL [PMID 11972053, 32406909]; HNRNPUL1 [PMID 11972053, 32406909]; HOXB5 [PMID 11972053, 32406909]; HPRT1 [PMID 11972053, 32406909]; HPS3 [PMID 11972053, 32406909]; HSBP1 [PMID 11972053, 32406909]; HSCB [PMID 11972053, 32406909]; HSD17B11 [PMID 11972053, 32406909]; HSD17B7P2 [PMID 11972053, 32406909]; HSPA12A [PMID 11972053, 32406909].
AQP7 changes the state of HSPA13 [PMID 11972053, 32406909]; HSPA14 [PMID 11972053, 32406909]; HSPA1A [PMID 11972053, 32406909]; HSPA1B [PMID 11972053, 32406909]; HSPA6 [PMID 11972053, 32406909]; HSPA8 [PMID 11972053, 32406909]; HSPB1 [PMID 11972053, 32406909]; HSPBAP1 [PMID 11972053, 32406909]; HSPG2 [PMID 11972053, 32406909]; HTATIP2 [PMID 11972053, 32406909]; HTT [PMID 11972053, 32406909]; HUS1 [PMID 11972053, 32406909]; HUWE1 [PMID 11972053, 32406909]; HYLS1 [PMID 11972053, 32406909]; IARS1 [PMID 11972053, 32406909]; IBTK [PMID 11972053, 32406909]; IDH1 [PMID 11972053, 32406909]; IDH2 [PMID 11972053, 32406909]; IER2 [PMID 11972053, 32406909]; IER3IP1 [PMID 11972053, 32406909]; IFI44 [PMID 11972053, 32406909]; IFIH1 [PMID 11972053, 32406909]; IFIT1 [PMID 11972053, 32406909]; IFIT2 [PMID 11972053, 32406909]; IFIT3 [PMID 11972053, 32406909].
AQP7 changes the state of IFNB1 [PMID 11972053, 32406909]; IFT172 [PMID 11972053, 32406909]; IFT22 [PMID 11972053, 32406909]; IFT43 [PMID 11972053, 32406909]; IFT81 [PMID 11972053, 32406909]; IFTAP [PMID 11972053, 32406909]; IGBP1 [PMID 11972053, 32406909]; IGF2BP1 [PMID 11972053, 32406909]; IGF2R [PMID 11972053, 32406909]; IKBKB [PMID 10967126, 11972053, 30177839]; IL12A [PMID 11972053, 25680285]; IL12B [PMID 11972053, 25680285]; IL18 [PMID 11972053, 32406909]; IL23A [PMID 11972053, 25680285]; IL24 [PMID 11972053, 32406909]; IL6R [PMID 11972053, 32406909]; IL7R [PMID 11972053, 32406909]; ILF2 [PMID 11972053, 32406909]; IMMP2L [PMID 11972053, 32406909]; IMPA1 [PMID 11972053, 32406909]; IMPACT [PMID 11972053, 32406909]; INCENP [PMID 11972053, 32406909]; ING1 [PMID 11972053, 32406909]; ING4 [PMID 11972053, 32406909]; INIP [PMID 11972053, 32406909].
AQP7 changes the state of INO80 [PMID 11972053, 32406909]; INO80C [PMID 11972053, 32406909]; INPP1 [PMID 11972053, 32406909]; INPPL1 [PMID 11972053, 32406909]; INS [PMID 11972053, 31555879]; INTS1 [PMID 11972053, 32406909]; INTS8 [PMID 11972053, 32406909]; INTS9 [PMID 11972053, 32406909]; IPMK [PMID 11972053, 32406909]; IPO5 [PMID 11972053, 32406909]; IPO7 [PMID 11972053, 32406909]; IPO8 [PMID 11972053, 32406909]; IPW [PMID 11972053, 32406909]; IQGAP1 [PMID 11972053, 32406909]; IQGAP3 [PMID 11972053, 32406909]; IRAK2 [PMID 11972053, 32406909]; ISCA2 [PMID 11972053, 32406909]; ISG20 [PMID 11972053, 32406909]; ISOC2 [PMID 11972053, 32406909]; ITCH [PMID 11972053, 32406909]; ITGAE [PMID 11972053, 32406909]; ITGB1BP1 [PMID 11972053, 32406909]; ITPR1 [PMID 11972053, 32406909]; ITPR3 [PMID 11972053, 32406909]; ITPRID2 [PMID 11972053, 32406909].
AQP7 changes the state of ITPRIPL2 [PMID 11972053, 32406909]; ITSN1 [PMID 11972053, 32406909]; JADE1 [PMID 11972053, 32406909]; JADE3 [PMID 11972053, 32406909]; JAG1 [PMID 11972053, 32406909]; JAK1 [PMID 11972053, 32406909]; JDP2 [PMID 11972053, 32406909]; JKAMP [PMID 11972053, 32406909]; JMJD1C [PMID 11972053, 32406909]; JMY [PMID 11972053, 32406909]; JPX [PMID 11972053, 32406909]; JUND [PMID 11972053, 32406909]; KANK1 [PMID 11972053, 32406909]; KANSL1 [PMID 11972053, 32406909]; KAT2B [PMID 11972053, 32406909]; KAT6A [PMID 11972053, 32406909]; KAT6B [PMID 11972053, 32406909]; KAT7 [PMID 11972053, 32406909]; KATNA1 [PMID 11972053, 32406909]; KATNBL1 [PMID 11972053, 32406909]; KBTBD2 [PMID 11972053, 32406909]; KCMF1 [PMID 11972053, 32406909]; KCNH5 [PMID 11972053, 32406909]; KCNQ2 [PMID 11972053, 32406909]; KCNV1 [PMID 11972053, 32406909].
AQP7 changes the state of KCTD12 [PMID 11972053, 32406909]; KCTD6 [PMID 11972053, 32406909]; KCTD8 [PMID 11972053, 32406909]; KDELR1 [PMID 11972053, 32406909]; KDM3A [PMID 11972053, 32406909]; KDM3B [PMID 11972053, 32406909]; KDM4A [PMID 11972053, 32406909]; KDM5C [PMID 11972053, 32406909]; KDM7A [PMID 11972053, 32406909]; KIAA0232 [PMID 11972053, 32406909]; KIAA1217 [PMID 11972053, 32406909]; KIAA1549 [PMID 11972053, 32406909]; KIAA1671 [PMID 11972053, 32406909]; KIDINS220 [PMID 11972053, 32406909]; KIF11 [PMID 11972053, 32406909]; KIF13A [PMID 11972053, 32406909]; KIF13B [PMID 11972053, 32406909]; KIF14 [PMID 11972053, 32406909]; KIF15 [PMID 11972053, 32406909]; KIF16B [PMID 11972053, 32406909]; KIF18A [PMID 11972053, 32406909]; KIF18B [PMID 11972053, 32406909]; KIF1B [PMID 11972053, 32406909]; KIF1C [PMID 11972053, 32406909]; KIF20A [PMID 11972053, 32406909].
AQP7 changes the state of KIF20B [PMID 11972053, 32406909]; KIF23 [PMID 11972053, 32406909]; KIF2C [PMID 11972053, 32406909]; KIF3B [PMID 11972053, 32406909]; KIF3C [PMID 11972053, 32406909]; KIF4A [PMID 11972053, 32406909]; KIFC1 [PMID 11972053, 32406909]; KIZ [PMID 11972053, 32406909]; KLF11 [PMID 11972053, 32406909]; KLF12 [PMID 11972053, 32406909]; KLF3 [PMID 11972053, 32406909]; KLHL24 [PMID 11972053, 32406909]; KMT2A [PMID 11972053, 32406909]; KMT2B [PMID 11972053, 32406909]; KMT2C [PMID 11972053, 32406909]; KMT2D [PMID 11972053, 32406909]; KMT2E-AS1 [PMID 11972053, 32406909]; KNL1 [PMID 11972053, 32406909]; KNSTRN [PMID 11972053, 32406909]; KNTC1 [PMID 11972053, 32406909]; KRAS [PMID 11972053, 31009485]; KRCC1 [PMID 11972053, 32406909]; KRT10 [PMID 11972053, 32406909]; KRT17 [PMID 11972053, 32406909]; KRT20 [PMID 11972053, 32406909].
AQP7 changes the state of KRT34 [PMID 11972053, 32406909]; KRT75 [PMID 11972053, 32406909]; KSR1 [PMID 11972053, 32406909]; KSR2 [PMID 11972053, 32406909]; KTN1-AS1 [PMID 11972053, 32406909]; L2HGDH [PMID 11972053, 32406909]; LACTB2 [PMID 11972053, 32406909]; LAMA5 [PMID 11972053, 32406909]; LAMTOR2 [PMID 11972053, 32406909]; LAMTOR4 [PMID 11972053, 32406909]; LANCL1 [PMID 11972053, 32406909]; LAP3 [PMID 11972053, 32406909]; LARS1 [PMID 11972053, 32406909]; LARS2 [PMID 11972053, 32406909]; LATS2 [PMID 11972053, 32406909]; LDHA [PMID 11972053, 32406909]; LDHB [PMID 11972053, 32406909]; LEMD3 [PMID 11972053, 32406909]; LGALS1 [PMID 11972053, 32406909]; LGALS3 [PMID 11972053, 32406909]; LIMA1 [PMID 11972053, 32406909]; LIMD1 [PMID 11972053, 32406909]; LIMS1 [PMID 11972053, 32406909]; LIN52 [PMID 11972053, 32406909]; LIN54 [PMID 11972053, 32406909].
AQP7 changes the state of LIN9 [PMID 11972053, 32406909]; LINC00163 [PMID 11972053, 32406909]; LINC00499 [PMID 11972053, 32406909]; LINC00523 [PMID 11972053, 32406909]; LINC00965 [PMID 11972053, 32406909]; LINC01089 [PMID 11972053, 32406909]; LINC01111 [PMID 11972053, 32406909]; LINC01118 [PMID 11972053, 32406909]; LINC01441 [PMID 11972053, 32406909]; LINC01446 [PMID 11972053, 32406909]; LINC02315 [PMID 11972053, 32406909]; LLGL2 [PMID 11972053, 32406909]; LLPH [PMID 11972053, 32406909]; LMNB1 [PMID 11972053, 32406909]; LMO7 [PMID 11972053, 32406909]; LMTK2 [PMID 11972053, 32406909]; LNX1 [PMID 11972053, 32406909]; LONP1 [PMID 11972053, 32406909]; LPCAT1 [PMID 11972053, 32406909]; LPIN2 [PMID 11972053, 32406909]; LPXN [PMID 11972053, 32406909]; LRATD2 [PMID 11972053, 32406909]; LRBA [PMID 11972053, 32406909]; LRCH1 [PMID 11972053, 32406909]; LRCH3 [PMID 11972053, 32406909].
AQP7 changes the state of LRP1 [PMID 11972053, 32406909]; LRPPRC [PMID 11972053, 32406909]; LRR1 [PMID 11972053, 32406909]; LRRK1 [PMID 11972053, 32406909]; LSM1 [PMID 11972053, 32406909]; LSM10 [PMID 11972053, 32406909]; LSM14A [PMID 11972053, 32406909]; LSM14B [PMID 11972053, 32406909]; LSM3 [PMID 11972053, 32406909]; LSM4 [PMID 11972053, 32406909]; LSM5 [PMID 11972053, 32406909]; LSM6 [PMID 11972053, 32406909]; LSM8 [PMID 11972053, 32406909]; LTA4H [PMID 11972053, 32406909]; LTBP2 [PMID 11972053, 32406909]; LTN1 [PMID 11972053, 32406909]; LUC7L2 [PMID 11972053, 32406909]; LUZP1 [PMID 11972053, 32406909]; LY96 [PMID 11972053, 32406909]; LYSET [PMID 11972053, 32406909]; LYSMD3 [PMID 11972053, 32406909]; MACF1 [PMID 11972053, 32406909]; MAD2L1 [PMID 11972053, 32406909]; MAD2L1BP [PMID 11972053, 32406909]; MAD2L2 [PMID 11972053, 32406909].
AQP7 changes the state of MAGI1 [PMID 11972053, 32406909]; MAGOHB [PMID 11972053, 32406909]; MALSU1 [PMID 11972053, 32406909]; MAN2A1 [PMID 11972053, 32406909]; MANF [PMID 11972053, 32406909]; MAP1B [PMID 11972053, 32406909]; MAP2K4 [PMID 11972053, 32406909]; MAP3K20 [PMID 11972053, 32406909]; MAP3K21 [PMID 11972053, 32406909]; MAP3K3 [PMID 11972053, 32406909]; MAP3K4 [PMID 11972053, 32406909]; MAP3K8 [PMID 11972053, 32406909]; MAP4K3 [PMID 11972053, 32406909]; MAP4K4 [PMID 11972053, 32406909]; MAPK1 [PMID 11972053, 32406909]; MAPK8 [PMID 11972053, 32406909]; MAPK8IP3 [PMID 11972053, 32406909]; MAPK9 [PMID 11972053, 22366412]; MAPKBP1 [PMID 11972053, 32406909]; MARCHF1 [PMID 11972053, 32406909]; MARCHF5 [PMID 11972053, 32406909]; MARF1 [PMID 11972053, 32406909]; MARK2P9 [PMID 11972053, 32406909]; MARK3 [PMID 11972053, 32406909]; MAST4 [PMID 11972053, 32406909].
AQP7 changes the state of MAU2 [PMID 11972053, 32406909]; MAVS [PMID 11972053, 32406909]; MBNL1 [PMID 11972053, 32406909]; MBP [PMID 11972053, 32406909]; MBTPS1 [PMID 11972053, 32406909]; MCM3AP [PMID 11972053, 32406909]; MCM6 [PMID 11972053, 32406909]; MCRIP2 [PMID 11972053, 32406909]; MCTP1 [PMID 11972053, 32406909]; MDC1 [PMID 11972053, 32406909]; MDH1 [PMID 11972053, 32406909]; MDH2 [PMID 11972053, 32406909]; MDM2 [PMID 11972053, 30177839, 32406909]; MEAF6 [PMID 11972053, 32406909]; MECR [PMID 11972053, 32406909]; MED10 [PMID 11972053, 32406909]; MED12 [PMID 11972053, 32406909]; MED12L [PMID 11972053, 32406909]; MED13 [PMID 11972053, 32406909]; MED13L [PMID 11972053, 32406909]; MED14 [PMID 11972053, 32406909]; MED21 [PMID 11972053, 32406909]; MED23 [PMID 11972053, 32406909]; MEF2A [PMID 11972053, 32406909]; MEF2D [PMID 11972053, 32406909].
AQP7 changes the state of MEGF6 [PMID 11972053, 32406909]; MEIS1 [PMID 11972053, 32406909]; MERTK [PMID 11972053, 32406909]; MET [PMID 11972053, 32406909]; METTL14 [PMID 11972053, 32406909]; METTL16 [PMID 11972053, 32406909]; METTL26 [PMID 11972053, 32406909]; METTL27 [PMID 11972053, 32406909]; METTL6 [PMID 11972053, 32406909]; METTL8 [PMID 11972053, 32406909]; METTL9 [PMID 11972053, 32406909]; MGAT5 [PMID 11972053, 32406909]; MGMT [PMID 11972053, 32406909]; MGST1 [PMID 11972053, 32406909]; MGST3 [PMID 11972053, 32406909]; MIB1 [PMID 11972053, 32406909]; MICALL1 [PMID 11972053, 32406909]; MICOS10 [PMID 11972053, 32406909]; MICOS13 [PMID 11972053, 32406909]; MICU1 [PMID 11972053, 32406909]; MICU3 [PMID 11972053, 32406909]; MID1 [PMID 11972053, 32406909]; MIEN1 [PMID 11972053, 32406909]; MIF [PMID 11972053, 32406909]; MIGA1 [PMID 11972053, 32406909].
AQP7 changes the state of MINK1 [PMID 11972053, 32406909]; MIR103A1 [PMID 11972053, 32406909]; MIR21 [PMID 11972053, 22387281]; MIR34A [PMID 11972053, 25281835]; MIR4435-2HG [PMID 11972053, 32406909]; MIS18A [PMID 11972053, 32406909]; MIS18BP1 [PMID 11972053, 32406909]; MITF [PMID 11972053, 32406909]; MIX23 [PMID 11972053, 32406909]; MKI67 [PMID 11972053, 32406909]; MKKS [PMID 11972053, 32406909]; MMAB [PMID 11972053, 32406909]; MMADHC [PMID 11972053, 32406909]; MMP9 [PMID 11972053, 22011395]; MND1 [PMID 11972053, 32406909]; MOB1A [PMID 11972053, 32406909]; MOCOS [PMID 11972053, 32406909]; MOCS2 [PMID 11972053, 32406909]; MORC3 [PMID 11972053, 32406909]; MORF4L1 [PMID 11972053, 32406909]; MORN2 [PMID 11972053, 32406909]; MOSPD1 [PMID 11972053, 32406909]; MOSPD2 [PMID 11972053, 32406909]; MPDZ [PMID 11972053, 32406909]; MPI [PMID 11972053, 32406909].
AQP7 changes the state of MPP1 [PMID 11972053, 32406909]; MREG [PMID 11972053, 32406909]; MRM2 [PMID 11972053, 32406909]; MRPL1 [PMID 11972053, 32406909]; MRPL11 [PMID 11972053, 32406909]; MRPL13 [PMID 11972053, 32406909]; MRPL14 [PMID 11972053, 32406909]; MRPL16 [PMID 11972053, 32406909]; MRPL17 [PMID 11972053, 32406909]; MRPL18 [PMID 11972053, 32406909]; MRPL19 [PMID 11972053, 32406909]; MRPL2 [PMID 11972053, 32406909]; MRPL20 [PMID 11972053, 32406909]; MRPL21 [PMID 11972053, 32406909]; MRPL22 [PMID 11972053, 32406909]; MRPL24 [PMID 11972053, 32406909]; MRPL27 [PMID 11972053, 32406909]; MRPL3 [PMID 11972053, 32406909]; MRPL30 [PMID 11972053, 32406909]; MRPL33 [PMID 11972053, 32406909]; MRPL35 [PMID 11972053, 32406909]; MRPL37 [PMID 11972053, 32406909]; MRPL39 [PMID 11972053, 32406909]; MRPL40 [PMID 11972053, 32406909]; MRPL41 [PMID 11972053, 32406909].
AQP7 changes the state of MRPL42 [PMID 11972053, 32406909]; MRPL44 [PMID 11972053, 32406909]; MRPL45 [PMID 11972053, 32406909]; MRPL47 [PMID 11972053, 32406909]; MRPL48 [PMID 11972053, 32406909]; MRPL50 [PMID 11972053, 32406909]; MRPL51 [PMID 11972053, 32406909]; MRPL52 [PMID 11972053, 32406909]; MRPL53 [PMID 11972053, 32406909]; MRPL55 [PMID 11972053, 32406909]; MRPL58 [PMID 11972053, 32406909]; MRPL9 [PMID 11972053, 32406909]; MRPS10 [PMID 11972053, 32406909]; MRPS11 [PMID 11972053, 32406909]; MRPS15 [PMID 11972053, 32406909]; MRPS16 [PMID 11972053, 32406909]; MRPS17 [PMID 11972053, 32406909]; MRPS18C [PMID 11972053, 32406909]; MRPS2 [PMID 11972053, 32406909]; MRPS21 [PMID 11972053, 32406909]; MRPS22 [PMID 11972053, 32406909]; MRPS23 [PMID 11972053, 32406909]; MRPS28 [PMID 11972053, 32406909]; MRPS30 [PMID 11972053, 32406909]; MRPS33 [PMID 11972053, 32406909].
AQP7 changes the state of MRPS35 [PMID 11972053, 32406909]; MRPS5 [PMID 11972053, 32406909]; MRPS9 [PMID 11972053, 32406909]; MRRF [PMID 11972053, 32406909]; MSANTD3-TMEFF1 [PMID 11972053, 32406909]; MSL3B [PMID 11972053, 32406909]; MSMP [PMID 11972053, 32406909]; MSN [PMID 11972053, 32406909]; MSRA [PMID 11972053, 32406909]; MSRB1 [PMID 11972053, 32406909]; MT-CO2 [PMID 11972053, 32406909]; MT1X [PMID 11972053, 32406909]; MT2A [PMID 11972053, 32406909]; MTCL2 [PMID 11972053, 32406909]; MTFR1 [PMID 11972053, 32406909]; MTFR2 [PMID 11972053, 32406909]; MTHFD2L [PMID 11972053, 32406909]; MTIF2 [PMID 11972053, 32406909]; MTM1 [PMID 11972053, 32406909]; MTMR2 [PMID 11972053, 32406909]; MTMR6 [PMID 11972053, 32406909]; MTMR9 [PMID 11972053, 32406909]; MTOR [PMID 11972053, 32406909]; MTR [PMID 11972053, 32406909]; MTRR [PMID 11972053, 32406909].
AQP7 changes the state of MTURN [PMID 11972053, 32406909]; MTX2 [PMID 11972053, 32406909]; MXD1 [PMID 11972053, 32406909]; MXI1 [PMID 11972053, 32406909]; MYCBP2 [PMID 11972053, 32406909]; MYCT1 [PMID 11972053, 32406909]; MYH10 [PMID 11972053, 32406909]; MYH14 [PMID 11972053, 32406909]; MYH3 [PMID 11972053, 32406909]; MYL12A [PMID 11972053, 32406909]; MYL6 [PMID 11972053, 32406909]; MYL6B [PMID 11972053, 32406909]; MYO10 [PMID 11972053, 32406909]; MYO1E [PMID 11972053, 32406909]; MYO5A [PMID 11972053, 32406909]; MYO5C [PMID 11972053, 32406909]; MYO9A [PMID 11972053, 32406909]; MYO9B [PMID 11972053, 32406909]; MYOF [PMID 11972053, 32406909]; MYORG [PMID 11972053, 32406909]; N4BP1 [PMID 11972053, 32406909]; NAA10 [PMID 11972053, 32406909]; NAA20 [PMID 11972053, 32406909]; NAA25 [PMID 11972053, 32406909]; NACA [PMID 11972053, 32406909].
AQP7 changes the state of NANS [PMID 11972053, 32406909]; NAP1L1 [PMID 11972053, 32406909]; NARS1 [PMID 11972053, 32406909]; NAV2 [PMID 11972053, 32406909]; NAXE [PMID 11972053, 32406909]; NBAS [PMID 11972053, 32406909]; NBEAL1 [PMID 11972053, 32406909]; NBPF1 [PMID 11972053, 32406909]; NBR1 [PMID 11972053, 32406909]; NCAPD2 [PMID 11972053, 32406909]; NCAPD3 [PMID 11972053, 32406909]; NCAPG2 [PMID 11972053, 32406909]; NCEH1 [PMID 11972053, 32406909]; NCKAP1 [PMID 11972053, 32406909]; NCOA2 [PMID 11972053, 32406909]; NCOA3 [PMID 11972053, 32406909]; NCOA4 [PMID 11972053, 32406909]; NCOA5 [PMID 11972053, 32406909]; NCOA6 [PMID 11972053, 32406909]; NCOR2 [PMID 11972053, 32406909]; NDUFA1 [PMID 11972053, 32406909]; NDUFA10 [PMID 11972053, 32406909]; NDUFA11 [PMID 11972053, 32406909]; NDUFA12 [PMID 11972053, 32406909]; NDUFA13 [PMID 11972053, 32406909].
AQP7 changes the state of NDUFA2 [PMID 11972053, 32406909]; NDUFA3 [PMID 11972053, 32406909]; NDUFA4 [PMID 11972053, 32406909]; NDUFA6 [PMID 11972053, 32406909]; NDUFA8 [PMID 11972053, 32406909]; NDUFA9 [PMID 11972053, 32406909]; NDUFAB1 [PMID 11972053, 32406909]; NDUFAF2 [PMID 11972053, 32406909]; NDUFAF4 [PMID 11972053, 32406909]; NDUFAF8 [PMID 11972053, 32406909]; NDUFB1 [PMID 11972053, 32406909]; NDUFB10 [PMID 11972053, 32406909]; NDUFB11 [PMID 11972053, 32406909]; NDUFB2 [PMID 11972053, 32406909]; NDUFB3 [PMID 11972053, 32406909]; NDUFB4 [PMID 11972053, 32406909]; NDUFB5 [PMID 11972053, 32406909]; NDUFB7 [PMID 11972053, 32406909]; NDUFB8 [PMID 11972053, 32406909]; NDUFB9 [PMID 11972053, 32406909]; NDUFS1 [PMID 11972053, 32406909]; NDUFS4 [PMID 11972053, 32406909]; NDUFS5 [PMID 11972053, 32406909]; NDUFS6 [PMID 11972053, 32406909]; NDUFS7 [PMID 11972053, 32406909].
AQP7 changes the state of NDUFV2 [PMID 11972053, 32406909]; NECAP2 [PMID 11972053, 32406909]; NEDD4 [PMID 11972053, 32406909]; NEDD4L [PMID 11972053, 32406909]; NEDD8 [PMID 11972053, 32406909]; NEK7 [PMID 11972053, 32406909]; NEMP1 [PMID 11972053, 32406909]; NENF [PMID 11972053, 32406909]; NES [PMID 11972053, 32406909]; NEURL1 [PMID 11972053, 32406909]; NEURL1B [PMID 11972053, 32406909]; NF1 [PMID 11972053, 32406909]; NFATC2 [PMID 11972053, 32406909]; NFE2L2 [PMID 11972053, 18550526]; NFKB1 [PMID 11972053, 18418899]; NFKBIZ [PMID 11972053, 32406909]; NFU1 [PMID 11972053, 32406909]; NFYB [PMID 11972053, 32406909]; NGDN [PMID 11972053, 32406909]; NHLRC2 [PMID 11972053, 32406909]; NHP2 [PMID 11972053, 32406909]; NICOL1 [PMID 11972053, 32406909]; NIFK [PMID 11972053, 32406909]; NIP7 [PMID 11972053, 32406909]; NIPAL3 [PMID 11972053, 32406909].
AQP7 changes the state of NIPSNAP1 [PMID 11972053, 32406909]; NIT2 [PMID 11972053, 32406909]; NKAP [PMID 11972053, 32406909]; NME2 [PMID 11972053, 32406909]; NMNAT2 [PMID 11972053, 32406909]; NMRAL2P [PMID 11972053, 32406909]; NMU [PMID 11972053, 32406909]; NOD1 [PMID 11972053, 32406909]; NOP10 [PMID 11972053, 32406909]; NOPCHAP1 [PMID 11972053, 32406909]; NOTCH1 [PMID 11972053, 32406909]; NOTCH2 [PMID 11972053, 32406909]; NPAS3 [PMID 11972053, 32406909]; NPC2 [PMID 11972053, 32406909]; NPEPPS [PMID 11972053, 32406909]; NPM3 [PMID 11972053, 32406909]; NQO1 [PMID 11972053, 32406909]; NR1D1 [PMID 11972053, 32406909]; NR1D2 [PMID 11972053, 32406909]; NR2C2 [PMID 11972053, 32406909]; NR3C1 [PMID 2298732, 11972053, 32406909]; NRBF2 [PMID 11972053, 32406909]; NRIP1 [PMID 11972053, 32406909]; NSD1 [PMID 11972053, 32406909]; NSD2 [PMID 11972053, 32406909].
AQP7 changes the state of NSF [PMID 11972053, 32406909]; NSMAF [PMID 11972053, 32406909]; NSMCE1 [PMID 11972053, 32406909]; NSMCE2 [PMID 11972053, 32406909]; NSMCE4A [PMID 11972053, 32406909]; NT5C3A [PMID 11972053, 32406909]; NT5C3B [PMID 11972053, 32406909]; NT5E [PMID 11972053, 32406909]; NTN4 [PMID 11972053, 32406909]; NTPCR [PMID 11972053, 32406909]; NUCKS1 [PMID 11972053, 32406909]; NUDT1 [PMID 11972053, 32406909]; NUDT11 [PMID 11972053, 32406909]; NUDT21 [PMID 11972053, 32406909]; NUDT22 [PMID 11972053, 32406909]; NUDT5 [PMID 11972053, 32406909]; NUF2 [PMID 11972053, 32406909]; NUMB [PMID 11972053, 32406909]; NUP133 [PMID 11972053, 32406909]; NUP155 [PMID 11972053, 32406909]; NUP160 [PMID 11972053, 32406909]; NUP188 [PMID 11972053, 32406909]; NUP205 [PMID 11972053, 32406909]; NUP37 [PMID 11972053, 32406909]; NUP54 [PMID 11972053, 32406909].
AQP7 changes the state of NUP58 [PMID 11972053, 32406909]; NUP93 [PMID 11972053, 32406909]; NUP98 [PMID 11972053, 32406909]; NUPR1 [PMID 11972053, 32406909]; OAS1 [PMID 11972053, 32406909]; OAS3 [PMID 11972053, 32406909]; OAZ1 [PMID 11972053, 32406909]; OAZ2 [PMID 11972053, 32406909]; OBSCN [PMID 11972053, 32406909]; OCEL1 [PMID 11972053, 32406909]; OCIAD2 [PMID 11972053, 32406909]; OGDH [PMID 11972053, 32406909]; OLA1 [PMID 11972053, 32406909]; OPA1 [PMID 11972053, 32406909]; OPHN1 [PMID 11972053, 32406909]; ORC6 [PMID 11972053, 32406909]; OSBPL10 [PMID 11972053, 32406909]; OSBPL8 [PMID 11972053, 32406909]; OSGEP [PMID 11972053, 32406909]; OSGEPL1 [PMID 11972053, 32406909]; OST4 [PMID 11972053, 32406909]; OTUD7B [PMID 11972053, 32406909]; OXNAD1 [PMID 11972053, 32406909]; OXSR1 [PMID 11972053, 32406909]; P4HA1 [PMID 11972053, 32406909].
AQP7 changes the state of PA2G4 [PMID 11972053, 32406909]; PACC1 [PMID 11972053, 32406909]; PACS1 [PMID 11972053, 32406909]; PADI2 [PMID 11972053, 32406909]; PAICS [PMID 11972053, 32406909]; PALM2AKAP2 [PMID 11972053, 32406909]; PALS1 [PMID 11972053, 32406909]; PAPOLG [PMID 11972053, 32406909]; PAPSS1 [PMID 11972053, 32406909]; PAPSS2 [PMID 11972053, 32406909]; PARD3 [PMID 11972053, 32406909]; PARK7 [PMID 11972053, 32406909]; PARP1 [PMID 11972053, 20083129, 22260869, 22387748, 23396362, 32980394]; PARP4 [PMID 11972053, 32406909]; PARP9 [PMID 11972053, 32406909]; PARPBP [PMID 11972053, 32406909]; PAX6 [PMID 11972053, 32406909]; PBDC1 [PMID 11972053, 32406909]; PC [PMID 11972053, 32406909]; PCBD1 [PMID 11972053, 32406909]; PCBP1 [PMID 11972053, 32406909]; PCBP2 [PMID 11972053, 32406909]; PCCA [PMID 11972053, 32406909]; PCCB [PMID 11972053, 32406909]; PCDH10 [PMID 11972053, 32406909].
AQP7 changes the state of PCGF1 [PMID 11972053, 32406909]; PCGF3 [PMID 11972053, 32406909]; PCK2 [PMID 11972053, 32406909]; PCLAF [PMID 11972053, 32406909]; PCM1 [PMID 11972053, 32406909]; PCMT1 [PMID 11972053, 32406909]; PCNA [PMID 11972053, 32406909]; PCNP [PMID 11972053, 32406909]; PCNT [PMID 11972053, 32406909]; PCNX1 [PMID 11972053, 32406909]; PDCD10 [PMID 11972053, 32406909]; PDCD4 [PMID 11972053, 32406909]; PDCD5 [PMID 11972053, 32406909]; PDCD6 [PMID 11972053, 32406909]; PDHA1 [PMID 11972053, 32406909]; PDHB [PMID 11972053, 32406909]; PDHX [PMID 11972053, 32406909]; PDIA4 [PMID 11972053, 32406909]; PDPK1 [PMID 11972053, 32406909]; PDPR [PMID 11972053, 32406909]; PDS5A [PMID 11972053, 32406909]; PDSS2 [PMID 11972053, 32406909]; PDZD2 [PMID 11972053, 32406909]; PDZD8 [PMID 11972053, 32406909]; PEAR1 [PMID 11972053, 32406909].
AQP7 changes the state of PEBP1 [PMID 11972053, 32406909]; PECAM1 [PMID 11972053, 32406909]; PEMT [PMID 11972053, 32406909]; PER3 [PMID 11972053, 32406909]; PERP [PMID 11972053, 32406909]; PEX5L [PMID 11972053, 32406909]; PFAS [PMID 11972053, 32406909]; PFDN2 [PMID 11972053, 32406909]; PFDN4 [PMID 11972053, 32406909]; PFDN5 [PMID 11972053, 32406909]; PFDN6 [PMID 11972053, 32406909]; PFKFB2 [PMID 11972053, 32406909]; PFN1 [PMID 11972053, 32406909]; PGK1 [PMID 11972053, 32406909]; PGRMC1 [PMID 11972053, 32406909]; PHACTR2 [PMID 11972053, 32406909]; PHACTR4 [PMID 11972053, 32406909]; PHAX [PMID 11972053, 32406909]; PHB1 [PMID 11972053, 32406909]; PHB2 [PMID 11972053, 32406909]; PHC3 [PMID 11972053, 32406909]; PHF19 [PMID 11972053, 32406909]; PHF2 [PMID 11972053, 32406909]; PHF20 [PMID 11972053, 32406909]; PHF3 [PMID 11972053, 32406909].
AQP7 changes the state of PHF6 [PMID 11972053, 32406909]; PHF8 [PMID 11972053, 32406909]; PHGDH [PMID 11972053, 32406909]; PHIP [PMID 11972053, 32406909]; PHKB [PMID 11972053, 32406909]; PHLDB3 [PMID 11972053, 32406909]; PHLPP1 [PMID 11972053, 32406909]; PHLPP2 [PMID 11972053, 32406909]; PHTF2 [PMID 11972053, 32406909]; PI15 [PMID 11972053, 32406909]; PI4KA [PMID 11972053, 32406909]; PIAS1 [PMID 11972053, 32406909]; PIEZO1 [PMID 11972053, 32406909]; PIGP [PMID 11972053, 32406909]; PIGY [PMID 11972053, 32406909]; PIH1D1 [PMID 11972053, 32406909]; PIK3C2A [PMID 11972053, 32406909]; PIK3CB [PMID 11972053, 32406909]; PIK3R1 [PMID 11972053, 32406909]; PIKFYVE [PMID 11972053, 32406909]; PIMREG [PMID 11972053, 32406909]; PIN1 [PMID 11972053, 32406909]; PIR [PMID 11972053, 32406909]; PITPNM1 [PMID 11972053, 32406909]; PJA2 [PMID 11972053, 32406909].
AQP7 changes the state of PKD1 [PMID 11972053, 32406909]; PKD1P1 [PMID 11972053, 32406909]; PKIG [PMID 11972053, 32406909]; PKM [PMID 11972053, 32406909]; PKN2 [PMID 11972053, 32406909]; PLA2G4A [PMID 11972053, 32406909]; PLA2G4C [PMID 11972053, 32406909]; PLAAT2 [PMID 11972053, 32406909]; PLAAT3 [PMID 11972053, 32406909]; PLAAT4 [PMID 11972053, 32406909]; PLAT [PMID 11972053, 33451022]; PLAUR [PMID 11972053, 32406909]; PLB1 [PMID 11972053, 32406909]; PLCB1 [PMID 11972053, 32406909]; PLCB3 [PMID 11972053, 32406909]; PLCB4 [PMID 11972053, 32406909]; PLCD1 [PMID 11972053, 32406909]; PLCG2 [PMID 11972053, 32406909]; PLCH2 [PMID 11972053, 32406909]; PLCXD3 [PMID 11972053, 32406909]; PLD2 [PMID 11972053, 32406909]; PLEC [PMID 11972053, 32406909]; PLEKHA5 [PMID 11972053, 32406909]; PLEKHA6 [PMID 11972053, 32406909]; PLEKHF1 [PMID 11972053, 32406909].
AQP7 changes the state of PLEKHM3 [PMID 11972053, 32406909]; PLK1 [PMID 11972053, 32406909]; PLPPR5 [PMID 11972053, 32406909]; PLS3 [PMID 11972053, 32406909]; PLSCR4 [PMID 11972053, 32406909]; PLXNA3 [PMID 11972053, 32406909]; PLXNB1 [PMID 11972053, 32406909]; PLXND1 [PMID 11972053, 32406909]; PMFBP1 [PMID 11972053, 32406909]; PML [PMID 11972053, 28125064]; PMS2CL [PMID 11972053, 32406909]; PNO1 [PMID 11972053, 32406909]; PNPLA6 [PMID 11972053, 32406909]; POC1A [PMID 11972053, 32406909]; POC5 [PMID 11972053, 32406909]; PODXL [PMID 11972053, 32406909]; POGK [PMID 11972053, 32406909]; POGZ [PMID 11972053, 32406909]; POLA1 [PMID 11972053, 32406909]; POLB [PMID 11972053, 32406909]; POLD3 [PMID 11972053, 32406909]; POLD4 [PMID 11972053, 32406909]; POLE [PMID 11972053, 32406909]; POLE2 [PMID 11972053, 32406909]; POLE4 [PMID 11972053, 32406909].
AQP7 changes the state of POLG [PMID 11972053, 32406909]; POLQ [PMID 11972053, 32406909]; POLR1F [PMID 11972053, 32406909]; POLR1H [PMID 11972053, 32406909]; POLR2F [PMID 11972053, 32406909]; POLR2G [PMID 11972053, 32406909]; POLR2K [PMID 11972053, 32406909]; POLR2L [PMID 11972053, 32406909]; POLR3A [PMID 11972053, 32406909]; POMP [PMID 11972053, 32406909]; POP5 [PMID 11972053, 32406909]; POP7 [PMID 11972053, 32406909]; POPDC3 [PMID 11972053, 32406909]; POU2F1 [PMID 11972053, 32406909]; PPA1 [PMID 11972053, 32406909]; PPARA [PMID 11972053, 32406909]; PPCDC [PMID 11972053, 32406909]; PPDPF [PMID 11972053, 32406909]; PPFIA1 [PMID 11972053, 32406909]; PPFIA4 [PMID 11972053, 32406909]; PPFIBP1 [PMID 11972053, 32406909]; PPHLN1 [PMID 11972053, 32406909]; PPIA [PMID 11972053, 32406909]; PPIB [PMID 11972053, 32406909]; PPIP5K2 [PMID 11972053, 32406909].
AQP7 changes the state of PPL [PMID 11972053, 32406909]; PPM1H [PMID 11972053, 32406909]; PPP1R12C [PMID 11972053, 32406909]; PPP1R13B [PMID 11972053, 32406909]; PPP1R14B [PMID 11972053, 32406909]; PPP1R15A [PMID 11972053, 29109149, 32406909]; PPP1R7 [PMID 11972053, 32406909]; PPP1R8 [PMID 11972053, 32406909]; PPP2CA [PMID 11972053, 32406909]; PPP2R2A [PMID 11972053, 32406909]; PPP2R3A [PMID 11972053, 32406909]; PPP2R5A [PMID 11972053, 32406909]; PPP2R5C [PMID 11972053, 32406909]; PPP2R5E [PMID 11972053, 32406909]; PPP4R1 [PMID 11972053, 32406909]; PPP4R1L [PMID 11972053, 32406909]; PPP4R2 [PMID 11972053, 32406909]; PPP4R3A [PMID 11972053, 32406909]; PPP6C [PMID 11972053, 32406909]; PPP6R3 [PMID 11972053, 32406909]; PPTC7 [PMID 11972053, 32406909]; PPWD1 [PMID 11972053, 32406909]; PRAC1 [PMID 11972053, 32406909]; PRADC1 [PMID 11972053, 32406909]; PRC1 [PMID 11972053, 32406909].
AQP7 changes the state of PRCP [PMID 11972053, 32406909]; PRDX1 [PMID 11972053, 32406909]; PRDX2 [PMID 11972053, 32406909]; PRDX3 [PMID 11972053, 32406909]; PRDX4 [PMID 11972053, 32406909]; PRDX5 [PMID 11972053, 32406909]; PRELID1 [PMID 11972053, 32406909]; PRELID2 [PMID 11972053, 32406909]; PREP [PMID 11972053, 32406909]; PRICKLE4 [PMID 11972053, 32406909]; PRKAA1 [PMID 11972053, 32406909]; PRKAG1 [PMID 11972053, 32406909]; PRKCI [PMID 11972053, 32406909]; PRKDC [PMID 11972053, 32406909]; PRMT3 [PMID 11972053, 32406909]; PRNP [PMID 11972053, 32406909]; PROCR [PMID 11972053, 32406909]; PRP4K [PMID 11972053, 32406909]; PRPF19 [PMID 11972053, 32406909]; PRPF8 [PMID 11972053, 32406909]; PRPS2 [PMID 11972053, 32406909]; PRPSAP1 [PMID 11972053, 32406909]; PRR13 [PMID 11972053, 32406909]; PRR16 [PMID 11972053, 32406909]; PRRC2B [PMID 11972053, 32406909].
AQP7 changes the state of PRTFDC1 [PMID 11972053, 32406909]; PSD3 [PMID 11972053, 32406909]; PSENEN [PMID 11972053, 32406909]; PSMA1 [PMID 11972053, 19349280, 32406909]; PSMA2 [PMID 11972053, 32406909]; PSMA3 [PMID 11972053, 32406909]; PSMA4 [PMID 11972053, 32406909]; PSMA5 [PMID 11972053, 32406909]; PSMA6 [PMID 11972053, 32406909]; PSMB1 [PMID 11972053, 32406909]; PSMB10 [PMID 11972053, 32406909]; PSMB2 [PMID 11972053, 32406909]; PSMB3 [PMID 11972053, 32406909]; PSMB4 [PMID 11972053, 32406909]; PSMB5 [PMID 11972053, 32406909]; PSMB6 [PMID 11972053, 32406909]; PSMB9 [PMID 11972053, 32406909]; PSMC2 [PMID 11972053, 32406909]; PSMC4 [PMID 11972053, 32406909]; PSMD10 [PMID 11972053, 32406909]; PSMD11 [PMID 11972053, 32406909]; PSMD13 [PMID 11972053, 32406909]; PSMD6 [PMID 11972053, 32406909]; PSMD8 [PMID 11972053, 32406909]; PSMD9 [PMID 11972053, 32406909].
AQP7 changes the state of PSME1 [PMID 11972053, 32406909]; PSME3 [PMID 11972053, 32406909]; PSME3IP1 [PMID 11972053, 32406909]; PSME4 [PMID 11972053, 32406909]; PSRC1 [PMID 11972053, 32406909]; PSTK [PMID 11972053, 32406909]; PTGES3 [PMID 11972053, 32406909]; PTGR1 [PMID 11972053, 32406909]; PTK2 [PMID 9766529, 11972053, 17520061, 18226606, 18316066, 22260869 and 3 more]; PTPN11 [PMID 11972053, 32406909]; PTPN13 [PMID 11972053, 32406909]; PTPN14 [PMID 11972053, 32406909]; PTPN21 [PMID 11972053, 32406909]; PTPRF [PMID 11972053, 32406909]; PTPRK [PMID 11972053, 32406909]; PTPRM [PMID 11972053, 32406909]; PTTG1 [PMID 11972053, 32406909]; PUF60 [PMID 11972053, 32406909]; PUM2 [PMID 11972053, 32406909]; PVT1 [PMID 11972053, 32406909]; PXK [PMID 11972053, 32406909]; PXMP2 [PMID 11972053, 32406909]; PYM1 [PMID 11972053, 32406909]; QKI [PMID 11972053, 32406909]; R3HDM1 [PMID 11972053, 32406909].